DANCR (Homo sapiens): relations recorded in Comparative Toxicogenomics Database
This database curates links between chemicals and genes. Its gene-to-gene pairs are inferred by rule, often only because both genes are linked to the same chemical, so the cited papers may not show a direct effect.

DANCR has its expression controlled by NOG [PMID 27188386].
DANCR has its state changed by AQP7 [PMID 11972053, 32406909]; AQP9 [PMID 11972053, 19341753, 32406909]; AS3MT [PMID 28537708, 32406909]; CTSL [PMID 23968587, 32406909]; GSTO1 [PMID 16930657, 32406909]; PNP [PMID 12928150, 19248796, 32406909]; SLCO1B1 [PMID 16479312, 32406909].
DANCR is affected by 5-aza-2'-deoxycytidine [PMID 23300844]; Enterolactone [PMID 19167446]; N,N-diethyl-m-toluamide [PMID 28991164]; aflatoxin B1 [PMID 27153756]; arsenite(3-) [PMID 32406909]; benzo[a]pyrene [PMID 26238291]; bisphenol A [PMID 30903817]; cisplatin [PMID 23300844]; coumestrol [PMID 19167446]; cyclosporin A [PMID 27989131]; diuron [PMID 35967413]; dorsomorphin [PMID 27188386]; doxorubicin [PMID 29803840]; ethyl methanesulfonate [PMID 23649840]; fipronil [PMID 28991164]; formaldehyde [PMID 23649840]; hydralazine [PMID 17183730]; methyl methanesulfonate [PMID 23649840]; sodium arsenite [PMID 34032870]; temozolomide [PMID 31758290]; valproic acid [PMID 17183730, 23179753, 25979313, 26272509, 27188386, 28001369].
DANCR is in a complex with G3BP1.